DLL3 (delta-like 3 (Drosophila))
Signalling relations curated in SPIKE. Organism: Homo sapiens.

Member of: Notch Ligands (family)